RHEA:60328: [histone H3]-lysine(79) N-trimethyltransferase

Enzyme classification: EC 2.1.1.360, [histone H3]-lysine(79) N-trimethyltransferase
Equation: L-lysyl(79)-[histone H3] + 3 S-adenosyl-L-methionine = N(6),N(6),N(6)-trimethyl-L-lysyl(79)-[histone H3] + 3 S-adenosyl-L-homocysteine + 3 H(+)
Left side:
- L-lysyl(79)-[histone H3]: GENERIC:15549; reactive part L-lysine residue (CHEBI:29969, position 79)
- 3 x S-adenosyl-L-methionine [S-adenosyl-L-methionine zwitterion]: CHEBI:59789; formula C15H23N6O5S, charge 1; SMILES C[S+](CC[C@H]([NH3+])C(=O)[O-])C[C@H]1O[C@@H](n2cnc3c(N)ncnc32)[C@H](O)[C@@H]1O
Right side:
- N(6),N(6),N(6)-trimethyl-L-lysyl(79)-[histone H3]: GENERIC:15552; reactive part N(6),N(6),N(6)-trimethyl-L-lysine residue (CHEBI:61961, position 79)
- 3 x S-adenosyl-L-homocysteine [S-adenosyl-L-homocysteine zwitterion]: CHEBI:57856; formula C14H20N6O5S, charge 0; SMILES Nc1ncnc2c1ncn2[C@@H]1O[C@H](CSCC[C@H]([NH3+])C(=O)[O-])[C@@H](O)[C@H]1O
- 3 x H(+) [hydron]: CHEBI:15378; formula H, charge 1; SMILES [H+]
Reaction SMILES (left to right): *N[C@@H](CCCC[NH3+])C(*)=O.C[S+](CC[C@H]([NH3+])C(=O)[O-])C[C@H]1O[C@@H](N2C=NC3=C2N=CN=C3N)[C@H](O)[C@@H]1O.C[S+](CC[C@H]([NH3+])C(=O)[O-])C[C@H]1O[C@@H](N2C=NC3=C2N=CN=C3N)[C@H](O)[C@@H]1O.C[S+](CC[C@H]([NH3+])C(=O)[O-])C[C@H]1O[C@@H](N2C=NC3=C2N=CN=C3N)[C@H](O)[C@@H]1O>>*N[C@@H](CCCC[N+](C)(C)C)C(*)=O.NC1=NC=NC2=C1N=CN2[C@@H]1O[C@H](CSCC[C@H]([NH3+])C(=O)[O-])[C@@H](O)[C@H]1O.NC1=NC=NC2=C1N=CN2[C@@H]1O[C@H](CSCC[C@H]([NH3+])C(=O)[O-])[C@@H](O)[C@H]1O.NC1=NC=NC2=C1N=CN2[C@@H]1O[C@H](CSCC[C@H]([NH3+])C(=O)[O-])[C@@H](O)[C@H]1O.[H+].[H+].[H+]
Status: approved, chemically balanced.
Gene Ontology function: GO:0140956 histone H3K79 trimethyltransferase activity
Cross-references: MetaCyc RXN-20620
Comment: Multi-step reaction: RHEA:60332 + RHEA:60336 + RHEA:60340
Specific form of: L-lysyl-[protein] + 3 S-adenosyl-L-methionine = N(6),N(6),N(6)-trimethyl-L-lysyl-[protein] + 3 S-adenosyl-L-homocysteine + 3 H(+) (RHEA:54192)

Enzymes curated in Swiss-Prot (26 proteins, 26 organisms):
- Artemia parthenogenetica (Brine shrimp): SETD4, SET domain-containing protein 4 (A0A140C435; experimental; PMID:28031330)
- Drosophila melanogaster (Fruit fly): gpp, Histone-lysine N-methyltransferase, H3 lysine-79 specific (Q8INR6; experimental; PMID:15371351)
- Homo sapiens (Human): DOT1L, Histone-lysine N-methyltransferase, H3 lysine-79 specific (Q8TEK3; experimental; PMID:12123582, PMID:38129415, PMID:38503750)
- Mycobacterium tuberculosis (strain ATCC 25618 / H37Rv): Rv2067c, S-adenosyl-L-methionine-dependent methyltransferase Rv2067c (P9WLL9; experimental; PMID:38129415)
- Saccharomyces cerevisiae (strain ATCC 204508 / S288c) (Baker's yeast): DOT1, Histone-lysine N-methyltransferase, H3 lysine-79 specific (Q04089; experimental; PMID:12080090, PMID:12086673, PMID:15292170, PMID:21084562)
- Trypanosoma brucei brucei (strain 927/4 GUTat10.1): DOT1B, Histone-lysine N-methyltransferase, H3 lysine-79 specific (Q4GZF2; experimental; PMID:16916638, PMID:21084562, PMID:25387577, PMID:38503750)
- Aspergillus fumigatus (strain ATCC MYA-4609 / CBS 101355 / FGSC A1100 / Af293) (Neosartorya fumigata): dot1, Histone-lysine N-methyltransferase, H3 lysine-79 specific (Q4WVH4; by similarity)
- Aspergillus nidulans (strain FGSC A4 / ATCC 38163 / CBS 112.46 / NRRL 194 / M139) (Emericella nidulans): dot1, Histone-lysine N-methyltransferase, H3 lysine-79 specific (Q5BH89; by similarity)
- Aspergillus oryzae (strain ATCC 42149 / RIB 40) (Yellow koji mold): dot1, Histone-lysine N-methyltransferase, H3 lysine-79 specific (Q2U696; by similarity)
- Caenorhabditis elegans: dot-1.1, Histone-lysine N-methyltransferase, H3 lysine-79 specific (Q6AW06; curator inference; PMID:23806335)
- Candida albicans (strain SC5314 / ATCC MYA-2876) (Yeast): DOT1, Histone-lysine N-methyltransferase, H3 lysine-79 specific (Q5A309; by similarity)
- Candida glabrata (strain ATCC 2001 / BCRC 20586 / JCM 3761 / NBRC 0622 / NRRL Y-65 / CBS 138) (Yeast) (Nakaseomyces glabratus): DOT1, Histone-lysine N-methyltransferase, H3 lysine-79 specific (Q6FNM5; by similarity)
- Chaetomium globosum (strain ATCC 6205 / CBS 148.51 / DSM 1962 / NBRC 6347 / NRRL 1970) (Soil fungus): DOT1, Histone-lysine N-methyltransferase, H3 lysine-79 specific (Q2H9L1; by similarity)
- Coccidioides immitis (strain RS) (Valley fever fungus): DOT1, Histone-lysine N-methyltransferase, H3 lysine-79 specific (Q1DKD8; by similarity)
- Cryptococcus deneoformans (strain B-3501A) (Cryptococcus neoformans var. neoformans serotype D): DOT1, Histone-lysine N-methyltransferase, H3 lysine-79 specific (P0CN15; by similarity)
- Cryptococcus deneoformans (strain JEC21 / ATCC MYA-565) (Cryptococcus neoformans var. neoformans serotype D): DOT1, Histone-lysine N-methyltransferase, H3 lysine-79 specific (P0CN14; by similarity)
- Debaryomyces hansenii (strain ATCC 36239 / CBS 767 / BCRC 21394 / JCM 1990 / NBRC 0083 / IGC 2968) (Yeast) (Torulaspora hansenii): DOT1, Histone-lysine N-methyltransferase, H3 lysine-79 specific (Q6BTC8; by similarity)
- Dictyostelium discoideum (Social amoeba): dotA, Histone-lysine N-methyltransferase, H3 lysine-79 specific (Q55AX2; by similarity)
- Eremothecium gossypii (strain ATCC 10895 / CBS 109.51 / FGSC 9923 / NRRL Y-1056) (Yeast) (Ashbya gossypii): DOT1, Histone-lysine N-methyltransferase, H3 lysine-79 specific (Q756E1; by similarity)
- Gibberella zeae (strain ATCC MYA-4620 / CBS 123657 / FGSC 9075 / NRRL 31084 / PH-1) (Wheat head blight fungus) (Fusarium graminearum): DOT1, Histone-lysine N-methyltransferase, H3 lysine-79 specific (Q4IJP1; by similarity)
- Kluyveromyces lactis (strain ATCC 8585 / CBS 2359 / DSM 70799 / NBRC 1267 / NRRL Y-1140 / WM37) (Yeast) (Candida sphaerica): DOT1, Histone-lysine N-methyltransferase, H3 lysine-79 specific (Q6CWV1; by similarity)
- Mus musculus (Mouse): Dot1l, Histone-lysine N-methyltransferase, H3 lysine-79 specific (Q6XZL8; by similarity)
- Mycosarcoma maydis (Corn smut fungus) (Ustilago maydis): DOT1, Histone-lysine N-methyltransferase, H3 lysine-79 specific (Q4P2W8; by similarity)
- Neurospora crassa (strain ATCC 24698 / 74-OR23-1A / CBS 708.71 / DSM 1257 / FGSC 987): dot-1, Histone-lysine N-methyltransferase, H3 lysine-79 specific (Q7SB74; by similarity)
- Trypanosoma cruzi (strain CL Brener): DOT1B, Histone-lysine N-methyltransferase, H3 lysine-79 specific (Q4D9P2; by similarity)
- Yarrowia lipolytica (strain CLIB 122 / E 150) (Yeast) (Candida lipolytica): DOT1, Histone-lysine N-methyltransferase, H3 lysine-79 specific (Q6C4Y5; by similarity)

Literature: PMID:12080090, PMID:12123582, PMID:12628190, PMID:18285465
